MNXR159856: O antigen group O:18 flippase

Reaction: Periplasmic O antigen group O:18 repeat unit on undecaprenyl diphosphate carrier (MNXM1094366) [side 1] = Periplasmic O antigen group O:18 repeat unit on undecaprenyl diphosphate carrier (MNXM1094366) [side 2]
Mass and charge balanced. Transport between compartments.

The same reaction in each source database:
- BiGG OA18F (O antigen group O:18 flippase): Periplasmic O antigen group O:18 repeat unit on undecaprenyl diphosphate carrier [periplasm] = Periplasmic O antigen group O:18 repeat unit on undecaprenyl diphosphate carrier [cytosol]
